Network: NrCAM interactions
KEGG network element N01933, Homo sapiens
Type: Reference

## Definition
(NRCAM,NFASC,CNTN1/2,GLDN) == NRCAM -> (ANK2/3+SPTAN1+SPTBN),(EZR+ACTB,ACTG1),KCNQ2/3

## Steps
(1) (NRCAM,NFASC,CNTN1/2,GLDN) (NRCAM, NFASC, CNTN1, CNTN2, GLDN) forms a complex with NRCAM.
(2) NRCAM activates (ANK2/3+SPTAN1+SPTBN),(EZR+ACTB,ACTG1),KCNQ2/3 ((ANK2, ANK3+SPTAN1+SPTBN1, SPTBN2, SPTBN4, SPTBN5), (EZR+ACTB, ACTG1), (KCNQ2, KCNQ3)).

## Genes
NRCAM; neuronal cell adhesion molecule (GeneID 4897)
NFASC; neurofascin (GeneID 23114)
CNTN1; contactin 1 (GeneID 1272)
CNTN2; contactin 2 (GeneID 6900)
GLDN; gliomedin (GeneID 342035)
ANK2; ankyrin 2 (GeneID 287)
ANK3; ankyrin 3 (GeneID 288)
SPTAN1; spectrin alpha, non-erythrocytic 1 (GeneID 6709)
SPTBN1; spectrin beta, non-erythrocytic 1 (GeneID 6711)
SPTBN2; spectrin beta, non-erythrocytic 2 (GeneID 6712)
SPTBN4; spectrin beta, non-erythrocytic 4 (GeneID 57731)
SPTBN5; spectrin beta, non-erythrocytic 5 (GeneID 51332)
EZR; ezrin (GeneID 7430)
ACTB; actin beta (GeneID 60)
ACTG1; actin gamma 1 (GeneID 71)
KCNQ2; potassium voltage-gated channel subfamily Q member 2 (GeneID 3785)
KCNQ3; potassium voltage-gated channel subfamily Q member 3 (GeneID 3786)

## Network maps
IgSF CAM signaling (nt06546)

## Pathways
IGSF CAM signaling (hsa04517)

## References
Sakurai T. The role of NrCAM in neural development and disorders--beyond a simple glue in the brain. Mol Cell Neurosci 49:351-63 (2012) doi:10.1016/j.mcn.2011.12.002
Kalafatakis I et al. Implication of Contactins in Demyelinating Pathologies. Life (Basel) 11:life11010051 (2021) doi:10.3390/life11010051
Pollerberg GE et al. The role of cell adhesion molecules for navigating axons: density matters. Mech Dev 130:359-72 (2013) doi:10.1016/j.mod.2012.11.002
Duncan BW et al. Molecular Mechanisms of L1 and NCAM Adhesion Molecules in Synaptic Pruning, Plasticity, and Stabilization. Front Cell Dev Biol 9:625340 (2021) doi:10.3389/fcell.2021.625340
Leshchyns'ka I and Sytnyk V. Reciprocal Interactions between Cell Adhesion Molecules of the Immunoglobulin Superfamily and the Cytoskeleton in Neurons. Front Cell Dev Biol 4:9 (2016) doi:10.3389/fcell.2016.00009
Gao Y et al. Impact of Neurofascin on Chronic Inflammatory Demyelinating Polyneuropathy via Changing the Node of Ranvier Function: A Review. Front Mol Neurosci 14:779385 (2021) doi:10.3389/fnmol.2021.779385
